# RpoN regulon

Organism: Xylella fastidiosa 9a5c
Source: CollecTF

Activated targets (2):
- XF1842: site TGGTATGCCAATTGC at NC_002488.3:1757634-1757648, DNA-array expression analysis, Primer Extension assay, PSSM site search, Visual sequence inspection, PMID 20799976
- XF2542: site TGGCACACCTTCTGC at NC_002488.3:2414619-2414633, Consensus search, DNA-array expression analysis, qRT-PCR [RNA], Visual sequence inspection, PMID 17985115

Regulator gene: Q9PDH1
